# CDT1
Type: protein
Organism: Homo sapiens
Identifier: Q9H211
Protein name: DNA replication factor Cdt1

Targets:
CDT1 up-regulates the activity of CDT1 by binding. PMID 14672932
CDT1 up-regulates the activity of MCM (complex) by binding. PMID 14672932
CDT1 up-regulates the activity of MCM2 by binding. PMID 14672932